ppp1r12a (ZFIN:ZDB-GENE-041011-3)
GO-CAM causal activity model. Organism: Danio rerio.

Annotated activities:
- ppp1r12a acts causally upstream of or within liver development [PMID 18776143]
- ppp1r12a acts causally upstream of or within actin filament bundle distribution [PMID 25446029]
- ppp1r12a acts causally upstream of or within convergent extension involved in axis elongation [PMID 24040418]
- ppp1r12a acts causally upstream of or within axonogenesis [PMID 27855159]
- ppp1r12a acts causally upstream of or within actin filament bundle assembly [PMID 18776143]
- ppp1r12a acts causally upstream of or within motor neuron axon guidance [PMID 27855159]
- ppp1r12a acts causally upstream of or within midbrain-hindbrain boundary morphogenesis [PMID 25446029]
- ppp1r12a acts causally upstream of or within regulation of cell shape [PMID 25446029]
- ppp1r12a has protein heterodimerization activity; input ppp1cb [PMID 24040418]
- ppp1r12a has protein heterodimerization activity; input ppp1cbl [PMID 24040418]
Other statements:
- ppp1r12a (located in cytoplasm) [PMID 29960069]